Synthesis and degradation of ketone bodies in Acinetobacter baumannii ATCC 19606 = CIP 70.34 = JCM 6841
Subsystem of Curated model of A. baumannii ATCC 19606 (BioModels MODEL2406250008), a genome-scale metabolic model of Acinetobacter baumannii ATCC 19606 = CIP 70.34 = JCM 6841. It holds 3 reactions and 5 genes.

1. (S)-3-hydroxy-3-methylglutaryl-CoA acetoacetate-lyase (acetyl-CoA-forming) (R01360), EC 4.1.3.4
   (S)-3-Hydroxy-3-methylglutaryl-CoA → Acetyl-CoA + Acetoacetate  (cytoplasm)
   Genes: PROKKA_03740 or PROKKA_03691

2. succinyl-CoA:acetoacetate CoA-transferase (R00410), EC 2.8.3.5
   Succinyl-CoA + Acetoacetate → Succinate + Acetoacetyl-CoA  (cytoplasm)
   Genes: PROKKA_02944 and PROKKA_02945

3. (R)-3-Hydroxybutanoate:NAD+ oxidoreductase (R01361), EC 1.1.1.30
   (R)-3-Hydroxybutanoate + NAD+ ⇌ Acetoacetate + NADH + H2O  (cytoplasm)
   Genes: PROKKA_02936

Genes: PROKKA_02944, PROKKA_02945, PROKKA_03740, PROKKA_03691, PROKKA_02936